Organism: Janthinobacterium sp. (strain Marseille) (Minibacterium massiliensis)

Sub-pathway: GMP from XMP (L-Gln route)
Step 1 of 1: GMP synthase [glutamine-hydrolyzing], gene guaA (mma_2032), UniProt A6SZM5, EC 6.3.5.2
  XMP + L-glutamine + ATP + H2O = GMP + L-glutamate + AMP + diphosphate + 2 H(+) [RHEA:11680]
  Function: Catalyzes the synthesis of GMP from XMP.
  Evidence for the pathway: by sequence model

Pathway: GMP biosynthesis (purine metabolism) in Janthinobacterium sp. (strain Marseille) (Minibacterium massiliensis).
